Organism: Homo sapiens

Ligands in cell-cell communication lists:
- TIMP1 (Metalloproteinase inhibitor 1): listed by ICELLNET v2; Cell adhesion; PMID 16917503

Receptor: CD63+ITGB1